Reaction: (2R)-2-O-(alpha-D-glucopyranosyl)-3-phospho-glycerate (MNXM1033) + UDP (MNXM1102128) + H(+) (MNXM1) = UDP-alpha-D-glucose (MNXM1364019) + (2R)-3-phosphoglycerate (MNXM727604)
Mass and charge balanced.
Compounds:
- (2R)-2-O-(alpha-D-glucopyranosyl)-3-phospho-glycerate (MNXM1033; chebi:62600), C9H14O12P, charge -3, SMILES O=C([O-])[C@@H](COP(=O)([O-])[O-])O[C@H]1O[C@H](CO)[C@@H](O)[C@H](O)[C@H]1O
- UDP (MNXM1102128; chebi:58223), C9H11N2O12P2, charge -3, SMILES O=C1C=CN([C@@H]2O[C@H](COP(=O)([O-])OP(=O)([O-])[O-])[C@@H](O)[C@H]2O)C(=O)N1
- H(+) (MNXM1; mnx:PROTON), H, charge 1, SMILES [H+]
- UDP-alpha-D-glucose (MNXM1364019; chebi:58885), C15H22N2O17P2, charge -2, SMILES O=C1C=CN([C@@H]2O[C@H](COP(=O)([O-])OP(=O)([O-])O[C@H]3O[C@H](CO)[C@@H](O)[C@H](O)[C@H]3O)[C@@H](O)[C@H]2O)C(=O)N1
- (2R)-3-phosphoglycerate (MNXM727604; chebi:58272), C3H4O7P, charge -3, SMILES O=C([O-])[C@H](O)COP(=O)([O-])[O-]

The same reaction in each source database:
- MetaCyc: UDP-alpha-D-glucose + 3-phospho-D-glycerate => 2-O-(alpha-D-glucopyranosyl)-3-phospho-D-glycerate + UDP + H+
- Rhea: (2R)-3-phosphoglycerate + UDP-alpha-D-glucose = (2R)-2-O-(alpha-D-glucopyranosyl)-3-phospho-glycerate + UDP + H(+)
- ModelSEED: 3-Phosphoglycerate + UDP-GLUCOSE = UDP + 2-O-(alpha-D-Glucopyranosyl)-3-phospho-D-glycerate
- ModelSEED: UDP-glucose + 3-Phosphoglycerate = UDP + 2-O-(alpha-D-Glucopyranosyl)-3-phospho-D-glycerate

Names: UDP-glucose glucosyl-3-phosphoglycerate synthase; RXN-12041.c; RXN-12041.c.metaexp.CPD-12575; glucosyl-3-phosphoglycerate synthase
EC numbers: 2.4.1.-; 2.4.1.266 (glucosyl-3-phosphoglycerate synthase)
Source identifiers: MetaCyc RXN-12041, Rhea 31319, ModelSEED rxn22342, ModelSEED rxn37102
MetaNetX MNXR141307
